Type: protein
Organism: Homo sapiens

Curated causal relations that act on it:
UBE2D2 (Ubiquitin-conjugating enzyme E2 D2) up-regulates the activity of [this protein] by binding.
  Evidence (PMID 17576800; Chlorocebus aethiops, COS-7 cell): Our initial tests of various E2s showed that the RING domain of [this protein] exhibits ubiquitin ligase activity in the presence of E1 and the UbcH5 family of E2 enzymes (Fig. 3 A). Consistent with this finding, GST pull-down assays showed that [this protein] directly interacts with the UbcH5B ubiquitin conjugating enzyme (Fig. 3 B).

Ub:E2 (complex: E2 conjugating enzyme, Ubiquitin) up-regulates the activity of [this protein] by ubiquitination.
  Evidence (PMID 34199813; Homo sapiens): The ubiquitination process is mediated sequentially by three classes of enzymes consisting of a Ub-activating enzyme E1, a Ub-conjugating enzyme E2, and a Ub ligase E3. Ub is first activated by E1 in an adenosine 5′-triphosphate (ATP)-dependent manner t

Regulated entity: PDZRN3
Identifier: Q9UPQ7
Protein name: E3 ubiquitin-protein ligase PDZRN3